Pathway figure: Pediatric Cardiac Arrest From Tumor-Associated Pulmonary Embolism
Paper: Pediatric Cardiac Arrest From Tumor-Associated Pulmonary Embolism. Maki Otsuka, et al. JACC Case Rep. 2026 Jun 03;31(22). PMC13244044, F0

Caption: Diagnostic and Therapeutic Pathway in Pediatric Cardiac Arrest Due to Tumor-Associated Pulmonary EmbolismEarly POCUS guided ECPR initiation, while post-ECPR contrast-enhanced CT identified extensive pulmonary embolism originating from an occult retroperitoneal Ewing sarcoma with inferior vena cava involvement. AED = automated external defibrillator; CPR = pulmonary resuscitation; CT = computed tomography; ECPR = extracorporeal cardiopulmonary resuscitation; EMS = emergency medical services; IVC = inferior vena cava; PE = pulmonary embolism; PEA = pulseless electrical activity; POCUS = point-of-care ultrasound
